MNXR196351: 7,8-dihydro-D-neopterin 2',3'-cyclic phosphate phosphodiesterase

Reaction: Dihydroneopterin phosphate + H(+) = 7,8-dihydroneopterin 2',3'-cyclic phosphate + H2O
Mass and charge balanced.
Compounds:
- Dihydroneopterin phosphate (MNXM1364434; seedM:cpd03521), C9H12N5O7P, charge -2, SMILES NC1=NC(=O)C2=C(NCC(C(=O)[C@H](O)COP(=O)([O-])[O-])N2)N1
- H(+) (MNXM1; mnx:PROTON), H, charge 1, SMILES [H+]
- 7,8-dihydroneopterin 2',3'-cyclic phosphate (MNXM1369077; seedM:cpd22831), C9H11N5O6P, charge -1, SMILES NC1=NC(=O)C2=C(NCC(C(=O)[C@H]3COP(=O)([O-])O3)N2)N1
- H2O (WATER; mnx:WATER), H2O, charge 0, SMILES [H]O[H]
EC numbers: 3.1.4.56 (7,8-dihydroneopterin 2',3'-cyclic phosphate phosphodiesterase)

The same reaction in each source database:
- ModelSEED rxn22815 (7,8-dihydro-D-neopterin 2',3'-cyclic phosphate phosphodiesterase; 7,8-dihydroneopterin 2',3'-cyclic phosphate 3'-phosphodiesterase; RXN-12356.c): H2O + 7,8-dihydroneopterin 2',3'-cyclic phosphate = H+ + Dihydroneopterin phosphate
